Molecular mechanism of resveratrol promoting differentiation of preosteoblastic MC3T3-E1 cells based on network pharmacology and experimental validation
Molecular mechanism of resveratrol promoting differentiation of preosteoblastic MC3T3-E1 cells based on network pharmacology and experimental validation. Yu He, et al. BMC Complement Med Ther. 2024;24(NA). PMC10905894, F4

KEGG's diagram of the apoptotic signaling pathway, as shown in the figure, the TNF signaling pathway and TNF-a protein play an important role in the activation of apoptosis as the upstream pathway of apoptosis signaling

Text mining of the figure suggests these Homo sapiens genes: TRAF2, CASP12, GZMB, DAXX, CASP6, FADD, CASP7, CAD, TNF, CASP9, BID, CASP2, DIABLO, HTRA2, ATM, NEB, HRK
